MNXR119513: reaction in the MetaNetX namespace

Reaction: Lambertine + H(+) + NADPH = (R)-canadine + NADP(+)
Mass and charge balanced.

The same reaction in each source database:
- MetaCyc RXN-15641: 7,8-dihydroberberine + NADPH + H+ => (R)-canadine + NADP+
- ModelSEED rxn41597: NADPH + H+ + 7,8-dihydroberberine = NADP + (R)-Canadine
